tris(1,3-dichloro-2-propyl)phosphate
Danio rerio, Comparative Toxicogenomics Database, MeSH C016805

Tris(1,3-dichloro-2-propyl)phosphate results in increased expression of mRNA:
- acot8, acp5b, adm2a, adora2aa, aebp1a, agap3, agtr2, agtrap, aifm2, aldh1l1, ankrd9, ap1m3, asic1c, ASIP, atf3, atox1, b3gnt2b, bag3, bcl6aa, bcl6ab, bco1l, bzw1b, c1qtnf1, ca5a, ccdc149a, ccl25b, cd59a, cdc7, cdhr1a, cep152, cfap91, chac1, cldn5b, cldn8.1, cmklr1, crybg2, ctsbb, cxcr4b, cyb5d2, cyp2k18, cyp2k31, cyp2y3, cyp3a65, cyp46a1.3, dagla, dctd, ddit3, desma, dhrs3a, dicp1.3-4, dnajb1b, dnajb9a, dock2, dpp3, drc11, efemp2b, eif2b3, fah, fam184b, sack1fa, fas, fgfrl1a, fosab, fosl2, ftr22, gclc, gnai2b, gpr161b, gpr22a, gpx1a, gsr, gstt1b, gzma, hif1al, hsd17b12a, hsdl1, hsp70.1, hsp90aa1.2, hspa5, htatip2, hyal2b, hykk.2, ift70, igfbp5b, igl2v7, il10, il12a, il13, il15, il1b, il22, il26, il6, inhbab, inhbb, irf7, isg15, itpkcb, jdp2b, jph1a, kcnj8, kcnk9, kif25, kif26ab, kifap3a, kita, klf12b, klf13, lat, lgals9l1, lin52, lpgat1, lpin1a, lrrc58a, maff, mapk12b, mapk13, mapk4, mat2ab, mb, mdka, megf6a, mfsd2aa, mgp, midn, mkxa, mpeg1.2, mt2, mustn1a, mxb, mxe, mybphb, myh7bb, myl7, myo5aa, nceh1b.1, ncf1, ndnf, ndrg4, nedd9, nexn, nfe2l2b, nppa, nppb, nqo1, nrxn3a, nuak2, nudt14, oplah, osbpl3a (PMID 26743178)
- p2ry11, pabpc4, papss2b, pck1, per1a, pfkmb, zgc:112023, pnp5a, pnp5b, pomgnt2, pon1, popdc1, ppp1r15b, pprc1, pptc7a, qdpra, rad51d, rad54l2, rad9a, raraa, rasgef1bb, rgs17, rin1a, rnf207b, s1pr1, samd11, sbspon, scai, scamp5a, scn4bb, sec14l1, si:dkey-24p1.6, sema4f, sgk1, sgk2b, sik2a, slc16a9a, slc1a5, slc67a1, slc25a25a, slc25a33, slc26a5, slc35d1b, slc35e4, slc38a4, slc5a6a, slc66a3, slc7a3a, smtnl2, smyd3, snai1a, snai2, snap25a, snrkb, snx19a, sorbs1, spata6l, spega, spry4, sqor, st6gal2b, stat1b, stim1b, stk40, sult1st1, sult3st2, sult3st4, sv2ca, synm, tbc1d19, tbkbp1, tcap, tes, tfap4, tfpi2, thoc6, thrap3a, tlr18, tlr20.2, tlr8a, tlr8b, tlr9, tmem266, tmem38a, tmprss4b, tmtc4, tnnc1a, tnnc1b, tnni1b, tnnt2a, tor1l1, tor3a, tpmt.2, trib3, trim35-30, txnipb, uap1l1, ubb, ubl7a, uevld, ugt1a4, ugt2a3, ugt2b3, usp13, usp2a, vamp2, vars2, wnt11, znf1102, znf1177, znfx1, znrf1 (PMID 26743178)
- abca1b, acsl4a, actb2, ak3, akap12b, akt1s1, aldoaa, aldob, ampd2a, anxa1b, asph, atp2b4, aup1, bckdk, bhmt, btf3, calm1a, caprin1b, carhsp1, cast, cavin2b, cd2ap, cdca7a, cdh1, ckap4, ckmt1, cldnb, cldni, cobll1b, cox6b1, cpne3, crabp2b, cst3, ctsc, ctsh, cwc25, cxcl12a, cygb1, cyth1a, dag1, dao.1, ddx21, ednrab, eef1a1l1, efemp2a, efnb2a, eif3c, eif4a2, eif4ebp3l, emx3, eno1a, fabp2, fam32a, farp1, fbxl5, fetub, fggy, flot2b, FOXK2, fthl27, ftr83, fzd7a, g0s2, gapdhs, gatm, castor2, gbgt1l4, glula, gm2a, gpa33a, gpd1b, gpia, greb1, greb1l, gtpbp4, h1-10, h1-0, hdac4, hsp90ab1, id1, insig1, irf2bpl, jam2a, kdm5ba, klf2b, kng1, krt17, krt18a.1, krt8, krt92, krt96, krt97, krt99, lama5, lamb1a, ldha, ldlrad2, limch1b, lmo4a, loxl5b, lsp1a, lye, mafba, maptb, mcl1b, mcm7, mfap2, oga, mknk2b, mon2, mpi, mtmr4, mvp, myl6, myog, nav2b, nid1b, nid2a, nop53, nox1, npc2.1, nrp1a, nsa2, nt5dc2, ntn1a, oc90, osbpl10b, otx1, otx2a, p4ha1b, p4ha2, pabpc1a, pabpc1b, paics, pcbp2, pck2, pfkfb4b, pfklb, pfn1, pgam1a, pgk1, phlda3, pim2, pkp1b, pkp3a, plod1a, plxna1a, plxnb2a.1, pno1, pnrc2 (PMID 30157643)
- ppm1h, ppp1r15a, ppp1r3b, ppp1r3ca, prkar1aa, psen2, ptbp1b, ptprk, rbm14b, rbms2b, rftn2, rfx2, rhoub, rimkla, riox1, rltgr, rpl13a, rpl3, rps14, rps5, rps6, rsbn1, rsl1d1, rsl24d1, sdad1, sdc4, sec61g, selenok, serpina1, serpina1l, serpinh1a, serpinh1b, sesn3, sid4, slc13a4, slc16a9b, slc22a31, slc25a36b, slc31a1, slc38a5b, slc3a2a, slc43a2b, slc47a1, slc7a8a, slit2, slit3, sp5l, spry2, srebf2, stau2, stom, tent5ba, tep1, terf2, tgif1, tjp2a, tmem108, tp53bp2a, tram1, trim71, tsc22d2, txnipa, uck2b, ugp2b, usp36, vdac1, wasf3b, wdr45b, wsb1, ypel3, ywhae1, zbtb16a, zbtb16b, zfyve9a, znf292b, znf395a (PMID 30157643)
- adrb2a, ahr1b, aip, arnt2, bmal1a, bmal1b, c1d, ccnd1, cyp1b1, dap3, esr1, esr2a, esr2b, fus, hdac3, hsd11b1la, hsp90aa1.1, lpla, ncoa1, ncoa2, ncoa3, ncor1, ncor2, nr3c1, nr3c2, pgr, ppargc1a, rela, sp1, tgfb1a, thraa, ube2ib, vtg2, vtg4, vtg5 (PMID 23306105)
- ar, cyp11a1.1, cyp19a1b, fshb, fshr, gnrh2, gnrhr3, lhb, lhcgr (PMID 23603146)
- arl3l1, chrd, cnn2, cyp2aa8, dact1, foxb1a, irgq1, klf11b, ptgdsb.2 (PMID 29259843)
- ahr1a, ahr2, arnt, cyp1a, cyp1c1, ugt1ab (PMID 26356387)
- aldocb, chka, egln3, igfbp1a (PMID 23919627)
- atg3, atg5, becn1, map1lc3b (PMID 29605586)
- igf2b, igfbp1b, mmp9, vegfaa (PMID 31398778)
- cyp17a1, cyp19a1a, vtg1 (PMID 22446829)
- dnmt1, dnmt3aa, dnmt3ab (PMID 31731001)
- bmp2b, bmp4 (PMID 30145427)
- star, vtg3 (PMID 25637911)
- gap43 (PMID 25461749)
- igfbp3 (PMID 29803886)

Tris(1,3-dichloro-2-propyl)phosphate results in decreased expression of mRNA:
- abcf1, acaa2, acta1b, actc1b, actn3a, actn3b, aep1, aldoab, ank1a, anp32e, apoc1, apom, arf2b, arhgap12b, ascl1b, atad2, atad2b, atp1a2a, atp2a1, atp5f1b, atp5f1d, atp5mc1, atp5mc3a, atp5pd, atp5pf, mt-atp6, atrx, aurkaip1, basp1, baz1b, bcl7ba, bhlhe22, bin1b, blf, calm2b, capza1b, casq2, cavin4a, cavin4b, cfl2, chchd10, chd4a, chd6, ckma, ckmb, cmip, cmpk1, col1a1b, cryba1l1, ctnnbip1, cycsb, cyt1, cyt1l, ddx3xa, desma, dhx9, dla, dnajc9, dnmt3bb.1, dyrk1b, ehbp1l1a, eif1axb, eif4enif1, eif4g2a, en2b, eno3, eny2, epyc, esco2, fabp7a, fitm1, g3bp1, gata1a, ggps1, glrx3, gpm6aa, hadhb, hbae1.3, hbae3, hbbe1.2, hbbe3, hdac1, her12, hint1, hmgb1a, hmgb1b, hmgn7, hnrnpa0b, hnrnpa1a, hnrnpdl, hnrnpm, hnrnpua, HNRPL, hspa4a, icn, ifrd1, igfn1.1, ilf3b, jak2a, jph2, kif21a, klhl43, krt1-19e, ldb3b, lig1, lrrc39, lsm3, map7d3, mapre1b, mat1a, mbtd1, mcrs1, micos10, mrps7, mta2, mtdhb, mybpc2b, myhz1.1, myhz1.2, myhz1.3, myhz2, myl1, mylpfa, mylpfb, mylz3, myom1a, myom2a, myot, mt-nd1, mt-nd2, ndrg2, ndufa1, ndufa10, ndufab1a, ndufb10, ndufc2, ndufs7, neb, nfe2l3, nifk, nipblb, nrap, nsfl1c, nudc, nup133, nup50, oaz1b, obscnb, onecut1, pa2g4a (PMID 30157643)
- pbxip1a, pdcd6ip, pdhb, phb1, pola2, polr2a, pou3f1, psma3, psmb1, psmb3, psmb4, psmb6, psmb7, psmc3, psmd11a, psmd4a, psmd8, ptges3b, ptgr1.1, ptmaa, pvalb1, pvalb2, rab11a, rabggtb, rai14, rbbp4, rbfox1l, rbm12, rbm25b, rbp4, rcc2, rrm1, ryr1b, ryr3, sap30l, selenof, selenop, sephs1, sephs3, sh3bgr, sigmar1, slc7a6os, slirp, smarca5, smarcad1a, smarcc1a, smc2, smc4, smyd1b, snai2, srcap, srlb, srsf1a, stau1, stmn1a, synpo2la, taf15, tbx16, tbx16l, tbx6, tbxta, tia1, timm10, tln2a, tma7, tmsb4x, tmx2a, tnnc2.2, tnni2a.4, tnni2b.1, tnnt2d, tnnt3a, tnnt3b, tomm6, top1a, tpma, tpra, trdn, ttf2, ttn.1, ttn.2, tuba1a, tuba5, tuba8l4, tubb2b, tubb5, tyrp1a, tyrp1b, ube2g1a, ube2l3b, ubr7, uqcr10, urm1, usp49, vat1, vcp, ywhabb, ywhabl, znfl2a (PMID 30157643)
- abhd2a, aoc1, abrab, ace, ace2, acsl5, alpi.2, ank2b, apoea, aqp7, arhgef38, arl14, arl16, arrdc3a, asap3, aspa, baiap2l1a, bbs10, bgna, bhlhe40, bnip4, brf1a, btbd3a, btr16, btr32, calcoco1a, camk1ga, capn3b, caska, cbln7, cdc42ep2, cdc42ep4a, cdca5, cdh13, cdx1b, cfap77, chia.1, chia.2, chia.3, cishb, cldn11a, cldn15la, col5a1, cpo, creld2, crlf1a, crybb1l2, crybg1b, dlgap3, dnajc3a, doc2g, dpep1, dtymk, dzank1, edn1, efcab7, efhc2, elovl8a, enpp7.1, epdl2, evi5b, fabp2, fam117aa, sack1fb, fbxo25, fbxo36a, fdps, fibcd1b, filip1b, fn1a, foxg1b, foxn3, foxp4, ftr54, fzd8a, gad2, gck, gcna, gpr137c, grik1a, grin1b, hdx, hipk2, hook2, hsd17b7, hsp90b1, hspa5, hyou1, ism1, itih3a.2, itm2cb, kat2b, kcnb2a, kcng1, kctd7, kif5c, klhl24a, klhl32, lad1, leap2, lox, loxl2a, lrrc61, manf, mansc1, mdga2a, mep1ba, mideasa, mkrn4, mms22l, mogat2, ms4a17a.16, muc13b, myod1, nansb, neu3.1, neu4, nfil3-2, nisch, nmrk2, nr0b2a, nr1d4a, nr2f2, nrgnb, nrip1a, nrn1b, ntrk1, p2rx5, pcyt1ba, pdia4, pdia6, pdzk1, phf20l1, piwil1, plac8.1, plac8.2, pls1, pole2, ppargc1b, ppdpfb, ppp1r10, prdm16, prdm5, ptch2, ptk6b, ptpdc1a, pyyb, rabgap1l2, rev1, ripply2 (PMID 26743178)
- ripply3, rnf183, rsph3, rufy2, sat2a.2, sdf2l1, sel1l, sema4bb, shisa9b, shq1, slc13a1, slc13a2, slc15a1b, slc19a3b, slc25a32a, slc25a39, slc29a4a, slc30a10, slc34a2a, slc35b1, slc40a1, slc5a1, slc60a1a, slc8a2a, smad6a, sox19a, spdya, sqlea, srd5a1, st8sia7.1, stap2b, stk11ip, syt5a, tas1r1, tbcela, tcirg1a, tesk2, th2, timd4, timp2a, tjp3, tle3b, tlr8a, tmprss15, tnfaip8l1, tnfsf10, tpgs2, trak2, trim35-34, ttc12, usp32, vasnb, vezf1b, vil1, ypel3, zbtb47a, zftraf1, znf341, znf989 (PMID 26743178)
- bambia, ece1, nrp2b, szl, tfap2c, tgif1, vcana (PMID 29259843)
- ar, gnrh2, gnrhr3, lhb, lhcgr, star (PMID 23603146)
- ghrh, igf2r, igfbp1b, igfbp2a, igfbp5b, igfbp6b (PMID 29803886)
- bdnf, drd2b, drd4b, th, zc4h2 (PMID 31731001)
- cdx4, kazald2, pck2, slc38a4 (PMID 23919627)
- gh1, igf1, igf2a, igf2b (PMID 26512412)
- ghra, ghrb, igf1ra, igf1rb (PMID 27646168)
- mbpa, syn2a, tuba1b (PMID 25461749)
- myf5, myog (PMID 30145427)
- rpa3, sod2 (PMID 29149642)
- hsd17b1 (PMID 25637911)
- igf3 (PMID 31398778)
- vtg1 (PMID 22446829)

Tris(1,3-dichloro-2-propyl)phosphate affects the expression of mRNA:
- baxa, bcl2a, casp3a, casp9, cat, ccna1, ccne1, ccnp, cdk2, chek2, fen1, gpx1a, orc1, sod1, tp53 (PMID 29149642)
- higd1a, krt5, msgn1 (PMID 30157643)
- inhbab (PMID 25637911)

Tris(1,3-dichloro-2-propyl)phosphate results in increased expression of protein:
- actn3a, atp2a1, matn1, myhz2, ndufs3, rack1, rpn2, tnnc2.2, tubb4bb (PMID 23919627)
- ddit3, fosab, hspa5, il6 (PMID 26743178)

Tris(1,3-dichloro-2-propyl)phosphate results in decreased expression of protein:
- arl3b, cdx4, hacl2 (PMID 23919627)
- syn2a (PMID 25826601)
- th (PMID 31731001)
- tubb6 (PMID 31385694)

Tris(1,3-dichloro-2-propyl)phosphate results in increased methylation of promoter:
- bdnf, drd4b, th, zc4h2 (PMID 31731001)

Tris(1,3-dichloro-2-propyl)phosphate results in increased activity of protein:
- cat (PMID 29149642)

Tris(1,3-dichloro-2-propyl)phosphate results in decreased activity of protein:
- sod1 (PMID 29149642)

Tris(1,3-dichloro-2-propyl)phosphate affects the activity of protein:
- sod2 (PMID 29149642)

Tris(1,3-dichloro-2-propyl)phosphate affects the localization of protein:
- tbx16 (PMID 30157643)

Interactions in context:
- tris(1,3-dichloro-2-propyl)phosphate inhibits the reaction [[6-fluorotestosterone co-treated with Norgestrel] binds to and results in increased activity of AR protein] (PMID 33049310)
- tris(1,3-dichloro-2-propyl)phosphate binds to and results in increased activity of ESR2B protein (PMID 33049310)
- tris(1,3-dichloro-2-propyl)phosphate binds to and results in increased activity of PPARG protein (PMID 33049310)

Effects on cell and tissue processes:
- tris(1,3-dichloro-2-propyl)phosphate affects anatomical structure morphogenesis, in Embryonic Structures, Tail (PMID 23919627)
- tris(1,3-dichloro-2-propyl)phosphate results in increased apoptotic process, in Liver (PMID 26743178)
- tris(1,3-dichloro-2-propyl)phosphate affects body morphogenesis, in Body Regions (PMID 30145427)
- 4'-hydroxychalcone inhibits the reaction [tris(1,3-dichloro-2-propyl)phosphate results in decreased chordate embryonic development], in Embryo, Nonmammalian (PMID 30157643)
- tris(1,3-dichloro-2-propyl)phosphate results in decreased chordate embryonic development, in Blastula (PMID 31385694)
- tris(1,3-dichloro-2-propyl)phosphate results in decreased chordate embryonic development, in Embryo, Nonmammalian (PMID 29259843, 30157643)
- tris(1,3-dichloro-2-propyl)phosphate results in decreased chromatin reprogramming in the zygote, in Embryo, Nonmammalian (PMID 23017583)
- [tris(1,3-dichloro-2-propyl)phosphate results in increased negative regulation of epiboly involved in gastrulation with mouth forming second] which results in increased determination of dorsal identity, in Embryo, Nonmammalian (PMID 29259843)
- tris(1,3-dichloro-2-propyl)phosphate results in decreased dopamine biosynthetic process, in Embryo, Nonmammalian (PMID 25826601)
- tris(1,3-dichloro-2-propyl)phosphate results in decreased dopamine biosynthetic process, in Brain (PMID 25461749)
- tris(1,3-dichloro-2-propyl)phosphate affects dopamine metabolic process, in Brain (PMID 31731001)
- [tris(1,3-dichloro-2-propyl)phosphate affects dopamine metabolic process] which results in decreased abundance of 3,4-Dihydroxyphenylacetic Acid, in Brain (PMID 31731001)
- [tris(1,3-dichloro-2-propyl)phosphate affects dopamine metabolic process] which results in decreased abundance of Dopamine, in Brain (PMID 31731001)
- tris(1,3-dichloro-2-propyl)phosphate results in decreased dorsal/ventral pattern formation, in Blastula (PMID 31385694)
- tris(1,3-dichloro-2-propyl)phosphate results in decreased dorsal/ventral pattern formation, in Embryo, Nonmammalian (PMID 30157643)
- 4'-hydroxychalcone inhibits the reaction [tris(1,3-dichloro-2-propyl)phosphate results in decreased epiboly involved in gastrulation with mouth forming second], in Embryo, Nonmammalian (PMID 30157643)
- ciglitazone inhibits the reaction [tris(1,3-dichloro-2-propyl)phosphate results in decreased epiboly involved in gastrulation with mouth forming second], in Blastula (PMID 31385694)
- Estradiol inhibits the reaction [tris(1,3-dichloro-2-propyl)phosphate results in decreased epiboly involved in gastrulation with mouth forming second], in Blastula (PMID 31385694)
- triphenyl phosphate inhibits the reaction [tris(1,3-dichloro-2-propyl)phosphate results in decreased epiboly involved in gastrulation with mouth forming second], in Blastula (PMID 31385694)
- tris(1,3-dichloro-2-propyl)phosphate results in decreased epiboly involved in gastrulation with mouth forming second, in Blastula (PMID 31385694)
- tris(1,3-dichloro-2-propyl)phosphate results in decreased epiboly involved in gastrulation with mouth forming second, in Embryo, Nonmammalian (PMID 30157643)
- tris(1,3-dichloro-2-propyl)phosphate results in increased estrogen biosynthetic process, in Plasma (PMID 25637911)
- tris(1,3-dichloro-2-propyl)phosphate affects fin morphogenesis, in Embryonic Structures, Tail, Animal Fins (PMID 31398778)
- tris(1,3-dichloro-2-propyl)phosphate affects fin morphogenesis, in Animal Fins (PMID 30145427)
- tris(1,3-dichloro-2-propyl)phosphate results in decreased gamma-aminobutyric acid biosynthetic process, in Embryo, Nonmammalian (PMID 25826601)
- tris(1,3-dichloro-2-propyl)phosphate results in increased glutathione metabolic process, in Liver (PMID 29149642)
- [tris(1,3-dichloro-2-propyl)phosphate results in increased glutathione metabolic process] which results in decreased abundance of Glutathione, in Liver (PMID 29149642)
- tris(1,3-dichloro-2-propyl)phosphate affects growth, in Body Regions (PMID 28624628)
- Sirolimus inhibits the reaction [tris(1,3-dichloro-2-propyl)phosphate results in decreased hatching], in Embryo, Nonmammalian (PMID 29605586)
- tris(1,3-dichloro-2-propyl)phosphate affects hatching, in Embryo, Nonmammalian (PMID 25826601)
- tris(1,3-dichloro-2-propyl)phosphate results in decreased hatching, in Embryo, Nonmammalian (PMID 25661707, 29605586, 29803886)
- tris(1,3-dichloro-2-propyl)phosphate results in decreased histamine biosynthetic process, in Embryo, Nonmammalian (PMID 25826601)
- ciglitazone inhibits the reaction [tris(1,3-dichloro-2-propyl)phosphate results in increased hypomethylation of CpG island], in Blastula (PMID 31385694)
- Estradiol inhibits the reaction [tris(1,3-dichloro-2-propyl)phosphate results in increased hypomethylation of CpG island], in Blastula (PMID 31385694)
- tris(1,3-dichloro-2-propyl)phosphate results in increased hypomethylation of CpG island, in Blastula (PMID 31385694)
- tris(1,3-dichloro-2-propyl)phosphate affects larval locomotory behavior, in Embryo, Nonmammalian (PMID 25826601)
- tris(1,3-dichloro-2-propyl)phosphate results in increased leukocyte migration involved in inflammatory response, in Liver, Neutrophils (PMID 26743178)
- ciglitazone inhibits the reaction [tris(1,3-dichloro-2-propyl)phosphate affects lipid metabolic process], in Blastula (PMID 31385694)
- ciglitazone inhibits the reaction [[tris(1,3-dichloro-2-propyl)phosphate affects lipid metabolic process] which results in decreased abundance of Cytidine Diphosphate Choline], in Blastula (PMID 31385694)
- tris(1,3-dichloro-2-propyl)phosphate affects lipid metabolic process, in Blastula (PMID 31385694)
- [tris(1,3-dichloro-2-propyl)phosphate affects lipid metabolic process] which results in decreased abundance of Cytidine Diphosphate Choline, in Blastula (PMID 31385694)
- tris(1,3-dichloro-2-propyl)phosphate inhibits the reaction [ciglitazone affects lipid metabolic process], in Blastula (PMID 31385694)
- tris(1,3-dichloro-2-propyl)phosphate inhibits the reaction [[ciglitazone affects lipid metabolic process] which results in increased abundance of Cytidine Diphosphate Choline], in Blastula (PMID 31385694)
- tris(1,3-dichloro-2-propyl)phosphate results in decreased locomotion involved in locomotory behavior, in Embryo, Nonmammalian (PMID 25826601)
- tris(1,3-dichloro-2-propyl)phosphate inhibits the reaction [[Haloperidol results in decreased response to light stimulus] which results in decreased locomotory behavior], in Embryo, Nonmammalian (PMID 29559250)
- tris(1,3-dichloro-2-propyl)phosphate inhibits the reaction [[SCH 23390 results in decreased response to light stimulus] which results in decreased locomotory behavior], in Embryo, Nonmammalian (PMID 29559250)
- [tris(1,3-dichloro-2-propyl)phosphate results in decreased response to light stimulus] which results in decreased locomotory behavior, in Embryo, Nonmammalian (PMID 29559250)
- tris(1,3-dichloro-2-propyl)phosphate results in increased negative regulation of dopaminergic neuron differentiation, in Brain (PMID 31731001)
- tris(1,3-dichloro-2-propyl)phosphate results in increased negative regulation of epiboly involved in gastrulation with mouth forming second, in Embryo, Nonmammalian (PMID 29259843)
- tris(1,3-dichloro-2-propyl)phosphate results in increased negative regulation of eye pigmentation, in Embryo, Nonmammalian, Eye (PMID 30157643)
- tris(1,3-dichloro-2-propyl)phosphate results in increased negative regulation of heart looping, in Embryo, Nonmammalian, Heart (PMID 30157643)
- tris(1,3-dichloro-2-propyl)phosphate results in increased negative regulation of hemoglobin biosynthetic process, in Embryo, Nonmammalian (PMID 30157643)
- tris(1,3-dichloro-2-propyl)phosphate results in increased negative regulation of mesoderm development, in Embryo, Nonmammalian (PMID 30157643)
- tris(1,3-dichloro-2-propyl)phosphate results in increased negative regulation of multicellular organism growth, in Embryo, Nonmammalian (PMID 29803886)
- tris(1,3-dichloro-2-propyl)phosphate results in increased negative regulation of organ growth, in Brain (PMID 31731001)
- tris(1,3-dichloro-2-propyl)phosphate results in increased negative regulation of organ growth, in Embryo, Nonmammalian, Eye (PMID 30157643)
- tris(1,3-dichloro-2-propyl)phosphate results in increased negative regulation of oviposition (PMID 25637911)
- tris(1,3-dichloro-2-propyl)phosphate results in decreased neuron development, in Embryo, Nonmammalian, Retina (PMID 30157643)
- tris(1,3-dichloro-2-propyl)phosphate results in increased neutrophil migration, in Liver (PMID 26743178)
- tris(1,3-dichloro-2-propyl)phosphate results in increased neutrophil migration, in Head (PMID 26743178)
- tris(1,3-dichloro-2-propyl)phosphate results in decreased notochord morphogenesis, in Notochord (PMID 24136191)
- tris(1,3-dichloro-2-propyl)phosphate affects oocyte maturation, in Ovary (PMID 25637911)
- tris(1,3-dichloro-2-propyl)phosphate results in increased positive regulation of apoptotic DNA fragmentation, in Liver (PMID 29149642)
- tris(1,3-dichloro-2-propyl)phosphate results in increased positive regulation of reactive oxygen species biosynthetic process, in Liver (PMID 29149642)
- Chloroquine promotes the reaction [tris(1,3-dichloro-2-propyl)phosphate results in increased protein lipidation involved in autophagosome assembly], in Embryo, Nonmammalian (PMID 29605586)
- Sirolimus promotes the reaction [tris(1,3-dichloro-2-propyl)phosphate results in increased protein lipidation involved in autophagosome assembly], in Embryo, Nonmammalian (PMID 29605586)
- tris(1,3-dichloro-2-propyl)phosphate results in increased protein lipidation involved in autophagosome assembly, in Embryo, Nonmammalian (PMID 29605586)
- tris(1,3-dichloro-2-propyl)phosphate results in increased reactive oxygen species biosynthetic process, in Embryo, Nonmammalian (PMID 25826601)
- tris(1,3-dichloro-2-propyl)phosphate results in decreased regulation of somitomeric trunk muscle development, in Embryonic Structures, Tail, Animal Fins, Muscle, Skeletal (PMID 31398778)
- tris(1,3-dichloro-2-propyl)phosphate results in decreased regulation of vasculature development, in Embryonic Structures, Tail, Animal Fins, Blood Vessels (PMID 31398778)
- tris(1,3-dichloro-2-propyl)phosphate inhibits the reaction [Haloperidol results in decreased response to light stimulus], in Embryo, Nonmammalian (PMID 29559250)
- tris(1,3-dichloro-2-propyl)phosphate inhibits the reaction [SCH 23390 results in decreased response to light stimulus], in Embryo, Nonmammalian (PMID 29559250)
- tris(1,3-dichloro-2-propyl)phosphate results in decreased response to light stimulus, in Embryo, Nonmammalian (PMID 29559250)
- tris(1,3-dichloro-2-propyl)phosphate results in increased response to light stimulus, in Embryo, Nonmammalian (PMID 29605586)
- [tris(1,3-dichloro-2-propyl)phosphate results in increased response to light stimulus] which results in increased swimming behavior, in Embryo, Nonmammalian (PMID 29605586)
- [Chloroquine results in increased response to toxic substance] which results in increased susceptibility to tris(1,3-dichloro-2-propyl)phosphate, in Embryo, Nonmammalian (PMID 29605586)
- tris(1,3-dichloro-2-propyl)phosphate results in decreased serotonin biosynthetic process, in Embryo, Nonmammalian (PMID 25826601)
- tris(1,3-dichloro-2-propyl)phosphate results in decreased serotonin biosynthetic process, in Brain (PMID 25461749)
- tris(1,3-dichloro-2-propyl)phosphate affects skeletal muscle organ development, in Body Regions (PMID 30145427)
- tris(1,3-dichloro-2-propyl)phosphate results in decreased swimming, in Embryo, Nonmammalian (PMID 25826601)
- tris(1,3-dichloro-2-propyl)phosphate affects swimming behavior (PMID 25239634)
- tris(1,3-dichloro-2-propyl)phosphate affects swimming behavior, in Embryo, Nonmammalian (PMID 25826601)
- tris(1,3-dichloro-2-propyl)phosphate results in increased testosterone biosynthetic process, in Plasma (PMID 25637911)
- tris(1,3-dichloro-2-propyl)phosphate affects thyroid hormone generation, in Plasma (PMID 26356387)
- [tris(1,3-dichloro-2-propyl)phosphate affects thyroid hormone generation] which results in decreased abundance of Thyroxine, in Plasma (PMID 26356387)
- [tris(1,3-dichloro-2-propyl)phosphate affects thyroid hormone generation] which results in decreased abundance of Triiodothyronine, in Plasma (PMID 26356387)
